Reaction catalysed:
- Cleaves the N-glycosidic bond between the 5'-pyrimidine residue in cyclobutadipyrimidine (in DNA) and the corresponding deoxy-D-ribose residue

Swiss-Prot proteins (1 in 1 organisms):
- Enterobacteria phage T4 (Bacteriophage T4): P04418

This is EC 3.2.2.17, deoxyribodipyrimidine endonucleosidase.
Other names: pyrimidine dimer DNA-glycosylase
Class: Hydrolases (EC 3.-.-.-) > Glycosylases (EC 3.2.-.-) > Hydrolyzing N-glycosyl compounds (EC 3.2.2.-)
